# Proxicromil (USAN/INN)
KEGG drug D05645

[Properties]
Formula: C17H18O5
Exact mass: 302.1154
Mol weight: 302.32

[Efficacy]
Antiallergic

[Comment]
Cromoglicic acid derivative

[Cross-references]
CAS: 60400-92-2
PubChem: 47207307
LigandBox: D05645
NIKKAJI: J18.439J
